# 3-Oxooctanoyl-[acp]
KEGG compound C05750
Also called: 3-Oxooctanoyl-[acyl-carrier protein]

Properties
- Formula: C8H13O2SR

Reactions
- (3R)-3-Hydroxyoctanoyl-[acyl-carrier protein] + NADP+ <=> 3-Oxooctanoyl-[acp] + NADPH + H+ (R04536, EC 1.1.1.100, 2.3.1.85)
- Hexanoyl-[acp] + Malonyl-[acyl-carrier protein] <=> 3-Oxooctanoyl-[acp] + CO2 + Acyl-carrier protein (R04957, EC 2.3.1.179, 2.3.1.41)

Pathways
- Fatty acid biosynthesis (map00061)
- Metabolic pathways (map01100)
- Fatty acid metabolism (map01212)

Modules
- Fatty acid biosynthesis, elongation (M00083)

Classification
- Lipids > FA  Fatty acyls > FA07 Fatty esters > FA0706 Fatty acyl ACPs

Comment
- Generic compound in reaction hierarchy

Cross-references
- PubChem: 8045
- LIPIDMAPS: LMFA07060008
